trichostatin A (part 4 of 20)
Homo sapiens, Comparative Toxicogenomics Database, MeSH C012589

- [NOG protein co-treated with trichostatin A co-treated with dorsomorphin co-treated with 4-(5-benzo(1,3)dioxol-5-yl-4-pyridin-2-yl-1H-imidazol-2-yl)benzamide] results in decreased expression of BEX2 mRNA (PMID 27188386)
- [NOG protein co-treated with trichostatin A co-treated with dorsomorphin co-treated with 4-(5-benzo(1,3)dioxol-5-yl-4-pyridin-2-yl-1H-imidazol-2-yl)benzamide] results in increased expression of BGN mRNA (PMID 27188386)
- [NOG protein co-treated with trichostatin A co-treated with dorsomorphin co-treated with 4-(5-benzo(1,3)dioxol-5-yl-4-pyridin-2-yl-1H-imidazol-2-yl)benzamide] results in increased expression of BHLHE40 mRNA (PMID 27188386)
- trichostatin A promotes the reaction [CASP9 protein affects the localization of BID protein] (PMID 12556448)
- [NOG protein co-treated with trichostatin A co-treated with dorsomorphin co-treated with 4-(5-benzo(1,3)dioxol-5-yl-4-pyridin-2-yl-1H-imidazol-2-yl)benzamide] results in increased expression of BIRC3 mRNA (PMID 27188386)
- Decitabine inhibits the reaction [trichostatin A results in decreased expression of BIRC5 mRNA] (PMID 18718068)
- [NOG protein co-treated with trichostatin A co-treated with dorsomorphin co-treated with 4-(5-benzo(1,3)dioxol-5-yl-4-pyridin-2-yl-1H-imidazol-2-yl)benzamide] results in increased expression of BIVM mRNA (PMID 27188386)
- [NOG protein co-treated with trichostatin A co-treated with dorsomorphin co-treated with 4-(5-benzo(1,3)dioxol-5-yl-4-pyridin-2-yl-1H-imidazol-2-yl)benzamide] results in decreased expression of BLCAP mRNA (PMID 27188386)
- [NOG protein co-treated with trichostatin A co-treated with dorsomorphin co-treated with 4-(5-benzo(1,3)dioxol-5-yl-4-pyridin-2-yl-1H-imidazol-2-yl)benzamide] results in decreased expression of BLVRA mRNA (PMID 27188386)
- [NOG protein co-treated with trichostatin A co-treated with dorsomorphin co-treated with 4-(5-benzo(1,3)dioxol-5-yl-4-pyridin-2-yl-1H-imidazol-2-yl)benzamide] results in decreased expression of BMERB1 mRNA (PMID 27188386)
- [Decitabine co-treated with trichostatin A] results in increased expression of BMI1 mRNA (PMID 17185465)
- [Decitabine co-treated with trichostatin A] results in increased expression of BMI1 protein (PMID 17185465)
- [NOG protein co-treated with trichostatin A co-treated with dorsomorphin co-treated with 4-(5-benzo(1,3)dioxol-5-yl-4-pyridin-2-yl-1H-imidazol-2-yl)benzamide] results in increased expression of BMP2 mRNA (PMID 27188386)
- [NOG protein co-treated with trichostatin A co-treated with dorsomorphin co-treated with 4-(5-benzo(1,3)dioxol-5-yl-4-pyridin-2-yl-1H-imidazol-2-yl)benzamide] results in increased expression of BMP4 mRNA (PMID 27188386)
- [NOG protein co-treated with trichostatin A co-treated with dorsomorphin co-treated with 4-(5-benzo(1,3)dioxol-5-yl-4-pyridin-2-yl-1H-imidazol-2-yl)benzamide] results in increased expression of BMP5 mRNA (PMID 27188386)
- [NOG protein co-treated with trichostatin A co-treated with dorsomorphin co-treated with 4-(5-benzo(1,3)dioxol-5-yl-4-pyridin-2-yl-1H-imidazol-2-yl)benzamide] results in increased expression of BMP7 mRNA (PMID 27188386)
- [NOG protein co-treated with trichostatin A co-treated with dorsomorphin co-treated with 4-(5-benzo(1,3)dioxol-5-yl-4-pyridin-2-yl-1H-imidazol-2-yl)benzamide] results in increased expression of BMPER mRNA (PMID 27188386)
- [NOG protein co-treated with trichostatin A co-treated with dorsomorphin co-treated with 4-(5-benzo(1,3)dioxol-5-yl-4-pyridin-2-yl-1H-imidazol-2-yl)benzamide] results in increased expression of BNIPL mRNA (PMID 27188386)
- [NOG protein co-treated with trichostatin A co-treated with dorsomorphin co-treated with 4-(5-benzo(1,3)dioxol-5-yl-4-pyridin-2-yl-1H-imidazol-2-yl)benzamide] results in decreased expression of BPTF mRNA (PMID 27188386)
- [Decitabine co-treated with trichostatin A] inhibits the reaction [sodium arsenite affects the methylation of BRINP1 promoter] (PMID 18448484)
- trichostatin A inhibits the reaction [Nickel affects the expression of BRIX1 mRNA] (PMID 14575637)
- [NOG protein co-treated with trichostatin A co-treated with dorsomorphin co-treated with 4-(5-benzo(1,3)dioxol-5-yl-4-pyridin-2-yl-1H-imidazol-2-yl)benzamide] results in decreased expression of BTBD8 mRNA (PMID 27188386)
- trichostatin A inhibits the reaction [chromium hexavalent ion results in decreased expression of BTD protein] (PMID 21641978)
- [NOG protein co-treated with trichostatin A co-treated with dorsomorphin co-treated with 4-(5-benzo(1,3)dioxol-5-yl-4-pyridin-2-yl-1H-imidazol-2-yl)benzamide] results in increased expression of C11ORF52 mRNA (PMID 27188386)
- [NOG protein co-treated with trichostatin A co-treated with dorsomorphin co-treated with 4-(5-benzo(1,3)dioxol-5-yl-4-pyridin-2-yl-1H-imidazol-2-yl)benzamide] results in increased expression of C11ORF96 mRNA (PMID 27188386)
- [NOG protein co-treated with trichostatin A co-treated with dorsomorphin co-treated with 4-(5-benzo(1,3)dioxol-5-yl-4-pyridin-2-yl-1H-imidazol-2-yl)benzamide] results in increased expression of C12ORF56 mRNA (PMID 27188386)
- [NOG protein co-treated with trichostatin A co-treated with dorsomorphin co-treated with 4-(5-benzo(1,3)dioxol-5-yl-4-pyridin-2-yl-1H-imidazol-2-yl)benzamide] results in decreased expression of C12ORF57 mRNA (PMID 27188386)
- [NOG protein co-treated with trichostatin A co-treated with dorsomorphin co-treated with 4-(5-benzo(1,3)dioxol-5-yl-4-pyridin-2-yl-1H-imidazol-2-yl)benzamide] results in decreased expression of C12ORF60 mRNA (PMID 27188386)
- [NOG protein co-treated with trichostatin A co-treated with dorsomorphin co-treated with 4-(5-benzo(1,3)dioxol-5-yl-4-pyridin-2-yl-1H-imidazol-2-yl)benzamide] results in decreased expression of C12ORF75 mRNA (PMID 27188386)
- [NOG protein co-treated with trichostatin A co-treated with dorsomorphin co-treated with 4-(5-benzo(1,3)dioxol-5-yl-4-pyridin-2-yl-1H-imidazol-2-yl)benzamide] results in decreased expression of C12ORF76 mRNA (PMID 27188386)
- [NOG protein co-treated with trichostatin A co-treated with dorsomorphin co-treated with 4-(5-benzo(1,3)dioxol-5-yl-4-pyridin-2-yl-1H-imidazol-2-yl)benzamide] results in increased expression of C14ORF132 mRNA (PMID 27188386)
- [NOG protein co-treated with trichostatin A co-treated with dorsomorphin co-treated with 4-(5-benzo(1,3)dioxol-5-yl-4-pyridin-2-yl-1H-imidazol-2-yl)benzamide] results in decreased expression of C15ORF61 mRNA (PMID 27188386)
- [NOG protein co-treated with trichostatin A co-treated with dorsomorphin co-treated with 4-(5-benzo(1,3)dioxol-5-yl-4-pyridin-2-yl-1H-imidazol-2-yl)benzamide] results in decreased expression of C16ORF87 mRNA (PMID 27188386)
- [NOG protein co-treated with trichostatin A co-treated with dorsomorphin co-treated with 4-(5-benzo(1,3)dioxol-5-yl-4-pyridin-2-yl-1H-imidazol-2-yl)benzamide] results in decreased expression of C17ORF100 mRNA (PMID 27188386)
- [NOG protein co-treated with trichostatin A co-treated with dorsomorphin co-treated with 4-(5-benzo(1,3)dioxol-5-yl-4-pyridin-2-yl-1H-imidazol-2-yl)benzamide] results in decreased expression of C1ORF21 mRNA (PMID 27188386)
- [NOG protein co-treated with trichostatin A co-treated with dorsomorphin co-treated with 4-(5-benzo(1,3)dioxol-5-yl-4-pyridin-2-yl-1H-imidazol-2-yl)benzamide] results in decreased expression of C1ORF226 mRNA (PMID 27188386)
- [NOG protein co-treated with trichostatin A co-treated with dorsomorphin co-treated with 4-(5-benzo(1,3)dioxol-5-yl-4-pyridin-2-yl-1H-imidazol-2-yl)benzamide] results in decreased expression of C1ORF53 mRNA (PMID 27188386)
- [NOG protein co-treated with trichostatin A co-treated with dorsomorphin co-treated with 4-(5-benzo(1,3)dioxol-5-yl-4-pyridin-2-yl-1H-imidazol-2-yl)benzamide] results in decreased expression of C1QTNF4 mRNA (PMID 27188386)
- [Decitabine co-treated with trichostatin A] inhibits the reaction [sodium arsenite affects the methylation of C1QTNF6 promoter] (PMID 18448484)
- [NOG protein co-treated with trichostatin A co-treated with dorsomorphin co-treated with 4-(5-benzo(1,3)dioxol-5-yl-4-pyridin-2-yl-1H-imidazol-2-yl)benzamide] results in decreased expression of C22ORF39 mRNA (PMID 27188386)
- [NOG protein co-treated with trichostatin A co-treated with dorsomorphin co-treated with 4-(5-benzo(1,3)dioxol-5-yl-4-pyridin-2-yl-1H-imidazol-2-yl)benzamide] results in decreased expression of C2CD2 mRNA (PMID 27188386)
- [NOG protein co-treated with trichostatin A co-treated with dorsomorphin co-treated with 4-(5-benzo(1,3)dioxol-5-yl-4-pyridin-2-yl-1H-imidazol-2-yl)benzamide] results in decreased expression of C2ORF68 mRNA (PMID 27188386)
- [NOG protein co-treated with trichostatin A co-treated with dorsomorphin co-treated with 4-(5-benzo(1,3)dioxol-5-yl-4-pyridin-2-yl-1H-imidazol-2-yl)benzamide] results in decreased expression of C3ORF38 mRNA (PMID 27188386)
- [NOG protein co-treated with trichostatin A co-treated with dorsomorphin co-treated with 4-(5-benzo(1,3)dioxol-5-yl-4-pyridin-2-yl-1H-imidazol-2-yl)benzamide] results in increased expression of C3ORF52 mRNA (PMID 27188386)
- [NOG protein co-treated with trichostatin A co-treated with dorsomorphin co-treated with 4-(5-benzo(1,3)dioxol-5-yl-4-pyridin-2-yl-1H-imidazol-2-yl)benzamide] results in decreased expression of C5ORF24 mRNA (PMID 27188386)
- [NOG protein co-treated with trichostatin A co-treated with dorsomorphin co-treated with 4-(5-benzo(1,3)dioxol-5-yl-4-pyridin-2-yl-1H-imidazol-2-yl)benzamide] results in decreased expression of C6ORF141 mRNA (PMID 27188386)
- [NOG protein co-treated with trichostatin A co-treated with dorsomorphin co-treated with 4-(5-benzo(1,3)dioxol-5-yl-4-pyridin-2-yl-1H-imidazol-2-yl)benzamide] results in increased expression of C8ORF34 mRNA (PMID 27188386)
- [NOG protein co-treated with trichostatin A co-treated with dorsomorphin co-treated with 4-(5-benzo(1,3)dioxol-5-yl-4-pyridin-2-yl-1H-imidazol-2-yl)benzamide] results in increased expression of C8ORF34-AS1 mRNA (PMID 27188386)
- [NOG protein co-treated with trichostatin A co-treated with dorsomorphin co-treated with 4-(5-benzo(1,3)dioxol-5-yl-4-pyridin-2-yl-1H-imidazol-2-yl)benzamide] results in decreased expression of C8ORF76 mRNA (PMID 27188386)
- [NOG protein co-treated with trichostatin A co-treated with dorsomorphin co-treated with 4-(5-benzo(1,3)dioxol-5-yl-4-pyridin-2-yl-1H-imidazol-2-yl)benzamide] results in decreased expression of C9ORF72 mRNA (PMID 27188386)
- [NOG protein co-treated with trichostatin A co-treated with dorsomorphin co-treated with 4-(5-benzo(1,3)dioxol-5-yl-4-pyridin-2-yl-1H-imidazol-2-yl)benzamide] results in increased expression of CA3 mRNA (PMID 27188386)
- [NOG protein co-treated with trichostatin A co-treated with dorsomorphin co-treated with 4-(5-benzo(1,3)dioxol-5-yl-4-pyridin-2-yl-1H-imidazol-2-yl)benzamide] results in decreased expression of CA4 mRNA (PMID 27188386)
- [NOG protein co-treated with trichostatin A co-treated with dorsomorphin co-treated with 4-(5-benzo(1,3)dioxol-5-yl-4-pyridin-2-yl-1H-imidazol-2-yl)benzamide] results in decreased expression of CACHD1 mRNA (PMID 27188386)
- [NOG protein co-treated with trichostatin A co-treated with dorsomorphin co-treated with 4-(5-benzo(1,3)dioxol-5-yl-4-pyridin-2-yl-1H-imidazol-2-yl)benzamide] results in increased expression of CACNA2D1 mRNA (PMID 27188386)
- [NOG protein co-treated with trichostatin A co-treated with dorsomorphin co-treated with 4-(5-benzo(1,3)dioxol-5-yl-4-pyridin-2-yl-1H-imidazol-2-yl)benzamide] results in decreased expression of CACNA2D4 mRNA (PMID 27188386)
- [NOG protein co-treated with trichostatin A co-treated with dorsomorphin co-treated with 4-(5-benzo(1,3)dioxol-5-yl-4-pyridin-2-yl-1H-imidazol-2-yl)benzamide] results in decreased expression of CADM4 mRNA (PMID 27188386)
- [NOG protein co-treated with trichostatin A co-treated with dorsomorphin co-treated with 4-(5-benzo(1,3)dioxol-5-yl-4-pyridin-2-yl-1H-imidazol-2-yl)benzamide] results in decreased expression of CADPS2 mRNA (PMID 27188386)
- [Decitabine co-treated with trichostatin A] results in increased expression of CAGE1 mRNA (PMID 17891453)
- [NOG protein co-treated with trichostatin A co-treated with dorsomorphin co-treated with 4-(5-benzo(1,3)dioxol-5-yl-4-pyridin-2-yl-1H-imidazol-2-yl)benzamide] results in increased expression of CALCA mRNA (PMID 27188386)
- [NOG protein co-treated with trichostatin A co-treated with dorsomorphin co-treated with 4-(5-benzo(1,3)dioxol-5-yl-4-pyridin-2-yl-1H-imidazol-2-yl)benzamide] results in decreased expression of CAMK1D mRNA (PMID 27188386)
- [NOG protein co-treated with trichostatin A co-treated with dorsomorphin co-treated with 4-(5-benzo(1,3)dioxol-5-yl-4-pyridin-2-yl-1H-imidazol-2-yl)benzamide] results in decreased expression of CAMK2N1 mRNA (PMID 27188386)
- [NOG protein co-treated with trichostatin A co-treated with dorsomorphin co-treated with 4-(5-benzo(1,3)dioxol-5-yl-4-pyridin-2-yl-1H-imidazol-2-yl)benzamide] results in decreased expression of CAMK4 mRNA (PMID 27188386)
- [NOG protein co-treated with trichostatin A co-treated with dorsomorphin co-treated with 4-(5-benzo(1,3)dioxol-5-yl-4-pyridin-2-yl-1H-imidazol-2-yl)benzamide] results in decreased expression of CAPN6 mRNA (PMID 27188386)
- [NOG protein co-treated with trichostatin A co-treated with dorsomorphin co-treated with 4-(5-benzo(1,3)dioxol-5-yl-4-pyridin-2-yl-1H-imidazol-2-yl)benzamide] results in decreased expression of CAPS2 mRNA (PMID 27188386)
- EP300 protein affects the reaction [Quercetin promotes the reaction [trichostatin A results in increased activity of CASP10 protein]] (PMID 30958996)
- EP300 protein affects the reaction [trichostatin A results in increased activity of CASP10 protein] (PMID 30958996)
- [Genistein co-treated with trichostatin A] results in increased activity of CASP10 protein (PMID 22626855)
- Quercetin promotes the reaction [trichostatin A results in increased activity of CASP10 protein] (PMID 30958996)
- [Bortezomib co-treated with trichostatin A] results in increased cleavage of and results in increased activity of CASP3 protein (PMID 16904634)
- [Decitabine co-treated with trichostatin A] results in increased activity of CASP3 protein (PMID 17019711)
- EP300 protein affects the reaction [Quercetin promotes the reaction [trichostatin A results in increased activity of CASP3 protein]] (PMID 30958996)
- EP300 protein affects the reaction [trichostatin A results in increased activity of CASP3 protein] (PMID 30958996)
- [Genistein co-treated with trichostatin A] results in increased activity of CASP3 protein (PMID 22626855)
- Genistein promotes the reaction [trichostatin A results in increased activity of CASP3 protein] (PMID 26768552)
- N,N,N',N'-tetrakis(2-pyridylmethyl)ethylenediamine inhibits the reaction [SLC39A6 mutant form inhibits the reaction [trichostatin A results in increased cleavage of CASP3 protein]] (PMID 19887557)
- NR4A1 protein promotes the reaction [trichostatin A results in increased cleavage of CASP3 protein] (PMID 21319187)
- [perifosine co-treated with trichostatin A] results in increased activity of CASP3 protein (PMID 15781658)
- Quercetin promotes the reaction [trichostatin A results in increased activity of CASP3 protein] (PMID 30958996)
- SLC39A6 mutant form inhibits the reaction [trichostatin A results in increased cleavage of CASP3 protein] (PMID 19887557)
- [trichostatin A co-treated with Bortezomib] results in increased cleavage of CASP3 protein (PMID 21345073)
- trichostatin A results in increased cleavage of and results in increased activity of CASP3 protein (PMID 16009488, 16010430)
- Zinc inhibits the reaction [N,N,N',N'-tetrakis(2-pyridylmethyl)ethylenediamine inhibits the reaction [SLC39A6 mutant form inhibits the reaction [trichostatin A results in increased cleavage of CASP3 protein]]] (PMID 19887557)
- [Bortezomib co-treated with trichostatin A] results in increased cleavage of and results in increased activity of CASP7 protein (PMID 16904634)
- [Bortezomib co-treated with trichostatin A] results in increased cleavage of and results in increased activity of CASP8 protein (PMID 16904634)
- [[Decitabine co-treated with trichostatin A] affects the methylation of CASP8 promoter] which affects the expression of CASP8 mRNA (PMID 18819746, 18819746)
- [NOG protein co-treated with trichostatin A co-treated with dorsomorphin co-treated with 4-(5-benzo(1,3)dioxol-5-yl-4-pyridin-2-yl-1H-imidazol-2-yl)benzamide] results in increased expression of CASP8 mRNA (PMID 27188386)
- [perifosine co-treated with trichostatin A] results in increased activity of CASP8 protein (PMID 15781658)
- [trichostatin A co-treated with Bortezomib] results in increased cleavage of CASP8 protein (PMID 21345073)
- [Bortezomib co-treated with trichostatin A] results in increased cleavage of and results in increased activity of CASP9 protein (PMID 16904634)
- [trichostatin A co-treated with Bortezomib] results in increased cleavage of CASP9 protein (PMID 21345073)
- trichostatin A results in increased cleavage of and results in increased activity of CASP9 protein (PMID 16010430)
- CAT protein affects the reaction [trichostatin A promotes the reaction [SOD2 protein results in increased expression of MMP1 mRNA]] (PMID 24973648)
- [NOG protein co-treated with trichostatin A co-treated with dorsomorphin co-treated with 4-(5-benzo(1,3)dioxol-5-yl-4-pyridin-2-yl-1H-imidazol-2-yl)benzamide] results in increased expression of CAV1 mRNA (PMID 27188386)
- [NOG protein co-treated with trichostatin A co-treated with dorsomorphin co-treated with 4-(5-benzo(1,3)dioxol-5-yl-4-pyridin-2-yl-1H-imidazol-2-yl)benzamide] results in decreased expression of CAVIN3 mRNA (PMID 27188386)
- [NOG protein co-treated with trichostatin A co-treated with dorsomorphin co-treated with 4-(5-benzo(1,3)dioxol-5-yl-4-pyridin-2-yl-1H-imidazol-2-yl)benzamide] results in decreased expression of CBLB mRNA (PMID 27188386)
- [NOG protein co-treated with trichostatin A co-treated with dorsomorphin co-treated with 4-(5-benzo(1,3)dioxol-5-yl-4-pyridin-2-yl-1H-imidazol-2-yl)benzamide] results in increased expression of CBS mRNA (PMID 27188386)
- [NOG protein co-treated with trichostatin A co-treated with dorsomorphin co-treated with 4-(5-benzo(1,3)dioxol-5-yl-4-pyridin-2-yl-1H-imidazol-2-yl)benzamide] results in decreased expression of CBX2 mRNA (PMID 27188386)
- [NOG protein co-treated with trichostatin A co-treated with dorsomorphin co-treated with 4-(5-benzo(1,3)dioxol-5-yl-4-pyridin-2-yl-1H-imidazol-2-yl)benzamide] results in decreased expression of CBX5 mRNA (PMID 27188386)
- [NOG protein co-treated with trichostatin A co-treated with dorsomorphin co-treated with 4-(5-benzo(1,3)dioxol-5-yl-4-pyridin-2-yl-1H-imidazol-2-yl)benzamide] results in decreased expression of CCDC136 mRNA (PMID 27188386)
- [NOG protein co-treated with trichostatin A co-treated with dorsomorphin co-treated with 4-(5-benzo(1,3)dioxol-5-yl-4-pyridin-2-yl-1H-imidazol-2-yl)benzamide] results in decreased expression of CCDC144NL-AS1 mRNA (PMID 27188386)
- [NOG protein co-treated with trichostatin A co-treated with dorsomorphin co-treated with 4-(5-benzo(1,3)dioxol-5-yl-4-pyridin-2-yl-1H-imidazol-2-yl)benzamide] results in decreased expression of CCDC177 mRNA (PMID 27188386)
- [NOG protein co-treated with trichostatin A co-treated with dorsomorphin co-treated with 4-(5-benzo(1,3)dioxol-5-yl-4-pyridin-2-yl-1H-imidazol-2-yl)benzamide] results in decreased expression of CCDC18 mRNA (PMID 27188386)
- [NOG protein co-treated with trichostatin A co-treated with dorsomorphin co-treated with 4-(5-benzo(1,3)dioxol-5-yl-4-pyridin-2-yl-1H-imidazol-2-yl)benzamide] results in decreased expression of CCDC181 mRNA (PMID 27188386)
- [NOG protein co-treated with trichostatin A co-treated with dorsomorphin co-treated with 4-(5-benzo(1,3)dioxol-5-yl-4-pyridin-2-yl-1H-imidazol-2-yl)benzamide] results in increased expression of CCDC3 mRNA (PMID 27188386)
- [NOG protein co-treated with trichostatin A co-treated with dorsomorphin co-treated with 4-(5-benzo(1,3)dioxol-5-yl-4-pyridin-2-yl-1H-imidazol-2-yl)benzamide] results in decreased expression of CCDC50 mRNA (PMID 27188386)
- [NOG protein co-treated with trichostatin A co-treated with dorsomorphin co-treated with 4-(5-benzo(1,3)dioxol-5-yl-4-pyridin-2-yl-1H-imidazol-2-yl)benzamide] results in decreased expression of CCDC80 mRNA (PMID 27188386)
- [NOG protein co-treated with trichostatin A co-treated with dorsomorphin co-treated with 4-(5-benzo(1,3)dioxol-5-yl-4-pyridin-2-yl-1H-imidazol-2-yl)benzamide] results in decreased expression of CCDC88A mRNA (PMID 27188386)
- [NOG protein co-treated with trichostatin A co-treated with dorsomorphin co-treated with 4-(5-benzo(1,3)dioxol-5-yl-4-pyridin-2-yl-1H-imidazol-2-yl)benzamide] results in increased expression of CCDC91 mRNA (PMID 27188386)
- [NOG protein co-treated with trichostatin A co-treated with dorsomorphin co-treated with 4-(5-benzo(1,3)dioxol-5-yl-4-pyridin-2-yl-1H-imidazol-2-yl)benzamide] results in decreased expression of CCKBR mRNA (PMID 27188386)
- trichostatin A inhibits the reaction [Nickel affects the expression of CCL11 mRNA] (PMID 14575637)
- [NOG protein co-treated with trichostatin A co-treated with dorsomorphin co-treated with 4-(5-benzo(1,3)dioxol-5-yl-4-pyridin-2-yl-1H-imidazol-2-yl)benzamide] results in increased expression of CCM2L mRNA (PMID 27188386)
- trichostatin A inhibits the reaction [MECP2 protein binds to CCNA1 promoter] (PMID 17698632)
- trichostatin A promotes the reaction [H3-4 protein modified form binds to CCNA1 promoter] (PMID 17698632)
- trichostatin A promotes the reaction [H4C16 protein modified form binds to CCNA1 promoter] (PMID 17698632)
- [3-deazaneplanocin co-treated with trichostatin A] affects the expression of CCND1 protein (PMID 18538736)
- [NOG protein co-treated with trichostatin A co-treated with dorsomorphin co-treated with 4-(5-benzo(1,3)dioxol-5-yl-4-pyridin-2-yl-1H-imidazol-2-yl)benzamide] results in increased expression of CCND1 mRNA (PMID 27188386)
- trichostatin A results in increased expression of and results in increased stability of CCND3 protein (PMID 15179185)
- [NOG protein co-treated with trichostatin A co-treated with dorsomorphin co-treated with 4-(5-benzo(1,3)dioxol-5-yl-4-pyridin-2-yl-1H-imidazol-2-yl)benzamide] results in decreased expression of CCNE2 mRNA (PMID 27188386)
- [NOG protein co-treated with trichostatin A co-treated with dorsomorphin co-treated with 4-(5-benzo(1,3)dioxol-5-yl-4-pyridin-2-yl-1H-imidazol-2-yl)benzamide] results in decreased expression of CCNG2 mRNA (PMID 27188386)
- [NOG protein co-treated with trichostatin A co-treated with dorsomorphin co-treated with 4-(5-benzo(1,3)dioxol-5-yl-4-pyridin-2-yl-1H-imidazol-2-yl)benzamide] results in decreased expression of CCNT2 mRNA (PMID 27188386)
- [NOG protein co-treated with trichostatin A co-treated with dorsomorphin co-treated with 4-(5-benzo(1,3)dioxol-5-yl-4-pyridin-2-yl-1H-imidazol-2-yl)benzamide] results in decreased expression of CCNYL1 mRNA (PMID 27188386)
- trichostatin A inhibits the reaction [Nickel affects the expression of CCR2 mRNA] (PMID 14575637)
- trichostatin A inhibits the reaction [Nickel affects the expression of CCR5 mRNA] (PMID 14575637)
- trichostatin A inhibits the reaction [Nickel affects the expression of CCR6 mRNA] (PMID 14575637)
- Decitabine promotes the reaction [trichostatin A results in increased expression of CD14 mRNA] (PMID 18718068)
- [NOG protein co-treated with trichostatin A co-treated with dorsomorphin co-treated with 4-(5-benzo(1,3)dioxol-5-yl-4-pyridin-2-yl-1H-imidazol-2-yl)benzamide] results in increased expression of CD24 mRNA (PMID 27188386)
- [3-deazaneplanocin co-treated with trichostatin A] affects the expression of CD44 protein (PMID 18538736)
- trichostatin A inhibits the reaction [Nickel affects the expression of CD44 mRNA] (PMID 14575637)
- trichostatin A inhibits the reaction [Nickel affects the expression of CD46 mRNA] (PMID 14575637)
- [NOG protein co-treated with trichostatin A co-treated with dorsomorphin co-treated with 4-(5-benzo(1,3)dioxol-5-yl-4-pyridin-2-yl-1H-imidazol-2-yl)benzamide] results in increased expression of CD9 mRNA (PMID 27188386)
- [NOG protein co-treated with trichostatin A co-treated with dorsomorphin co-treated with 4-(5-benzo(1,3)dioxol-5-yl-4-pyridin-2-yl-1H-imidazol-2-yl)benzamide] results in increased expression of CD99 mRNA (PMID 27188386)
- [NOG protein co-treated with trichostatin A co-treated with dorsomorphin co-treated with 4-(5-benzo(1,3)dioxol-5-yl-4-pyridin-2-yl-1H-imidazol-2-yl)benzamide] results in decreased expression of CDC14A mRNA (PMID 27188386)
- [NOG protein co-treated with trichostatin A co-treated with dorsomorphin co-treated with 4-(5-benzo(1,3)dioxol-5-yl-4-pyridin-2-yl-1H-imidazol-2-yl)benzamide] results in decreased expression of CDC25C mRNA (PMID 27188386)
- [NOG protein co-treated with trichostatin A co-treated with dorsomorphin co-treated with 4-(5-benzo(1,3)dioxol-5-yl-4-pyridin-2-yl-1H-imidazol-2-yl)benzamide] results in decreased expression of CDC27 mRNA (PMID 27188386)
- [NOG protein co-treated with trichostatin A co-treated with dorsomorphin co-treated with 4-(5-benzo(1,3)dioxol-5-yl-4-pyridin-2-yl-1H-imidazol-2-yl)benzamide] results in decreased expression of CDC40 mRNA (PMID 27188386)
- [NOG protein co-treated with trichostatin A co-treated with dorsomorphin co-treated with 4-(5-benzo(1,3)dioxol-5-yl-4-pyridin-2-yl-1H-imidazol-2-yl)benzamide] results in decreased expression of CDC42EP3 mRNA (PMID 27188386)
- [NOG protein co-treated with trichostatin A co-treated with dorsomorphin co-treated with 4-(5-benzo(1,3)dioxol-5-yl-4-pyridin-2-yl-1H-imidazol-2-yl)benzamide] results in increased expression of CDC42EP5 mRNA (PMID 27188386)
- [NOG protein co-treated with trichostatin A co-treated with dorsomorphin co-treated with 4-(5-benzo(1,3)dioxol-5-yl-4-pyridin-2-yl-1H-imidazol-2-yl)benzamide] results in decreased expression of CDC5L mRNA (PMID 27188386)
- [NOG protein co-treated with trichostatin A co-treated with dorsomorphin co-treated with 4-(5-benzo(1,3)dioxol-5-yl-4-pyridin-2-yl-1H-imidazol-2-yl)benzamide] results in decreased expression of CDC7 mRNA (PMID 27188386)
- [NOG protein co-treated with trichostatin A co-treated with dorsomorphin co-treated with 4-(5-benzo(1,3)dioxol-5-yl-4-pyridin-2-yl-1H-imidazol-2-yl)benzamide] results in decreased expression of CDCA2 mRNA (PMID 27188386)
- [NOG protein co-treated with trichostatin A co-treated with dorsomorphin co-treated with 4-(5-benzo(1,3)dioxol-5-yl-4-pyridin-2-yl-1H-imidazol-2-yl)benzamide] results in increased expression of CDCA7 mRNA (PMID 27188386)
- [NOG protein co-treated with trichostatin A co-treated with dorsomorphin co-treated with 4-(5-benzo(1,3)dioxol-5-yl-4-pyridin-2-yl-1H-imidazol-2-yl)benzamide] results in increased expression of CDCA7L mRNA (PMID 27188386)
- [[Decitabine co-treated with trichostatin A] affects the acetylation of H3-4 protein] which affects the expression of CDH1 mRNA (PMID 18584348)
- [NOG protein co-treated with trichostatin A co-treated with dorsomorphin co-treated with 4-(5-benzo(1,3)dioxol-5-yl-4-pyridin-2-yl-1H-imidazol-2-yl)benzamide] results in increased expression of CDH1 mRNA (PMID 27188386)
- [trichostatin A affects the acetylation of H3-4 protein] which affects the expression of CDH1 mRNA (PMID 18584348)
- trichostatin A inhibits the reaction [chromium hexavalent ion results in decreased expression of CDH1 protein] (PMID 23518002)
- [trichostatin A affects the acetylation of CDH13 gene] which affects the expression of CDH13 mRNA (PMID 18553387, 18553387)
- [NOG protein co-treated with trichostatin A co-treated with dorsomorphin co-treated with 4-(5-benzo(1,3)dioxol-5-yl-4-pyridin-2-yl-1H-imidazol-2-yl)benzamide] results in decreased expression of CDH2 mRNA (PMID 27188386)
- [NOG protein co-treated with trichostatin A co-treated with dorsomorphin co-treated with 4-(5-benzo(1,3)dioxol-5-yl-4-pyridin-2-yl-1H-imidazol-2-yl)benzamide] results in increased expression of CDH3 mRNA (PMID 27188386)
- [NOG protein co-treated with trichostatin A co-treated with dorsomorphin co-treated with 4-(5-benzo(1,3)dioxol-5-yl-4-pyridin-2-yl-1H-imidazol-2-yl)benzamide] results in increased expression of CDH6 mRNA (PMID 27188386)
- [NOG protein co-treated with trichostatin A co-treated with dorsomorphin co-treated with 4-(5-benzo(1,3)dioxol-5-yl-4-pyridin-2-yl-1H-imidazol-2-yl)benzamide] results in decreased expression of CDH8 mRNA (PMID 27188386)
- [NOG protein co-treated with trichostatin A co-treated with dorsomorphin co-treated with 4-(5-benzo(1,3)dioxol-5-yl-4-pyridin-2-yl-1H-imidazol-2-yl)benzamide] results in increased expression of CDH9 mRNA (PMID 27188386)
- trichostatin A inhibits the reaction [Estradiol results in increased expression of CDK1 mRNA] (PMID 22476901)
- trichostatin A inhibits the reaction [Raloxifene Hydrochloride promotes the reaction [Estradiol results in increased expression of CDK1 mRNA]] (PMID 22476901)
- [NOG protein co-treated with trichostatin A co-treated with dorsomorphin co-treated with 4-(5-benzo(1,3)dioxol-5-yl-4-pyridin-2-yl-1H-imidazol-2-yl)benzamide] results in decreased expression of CDK19 mRNA (PMID 27188386)
- [NOG protein co-treated with trichostatin A co-treated with dorsomorphin co-treated with 4-(5-benzo(1,3)dioxol-5-yl-4-pyridin-2-yl-1H-imidazol-2-yl)benzamide] results in increased expression of CDK5R1 mRNA (PMID 27188386)
